Pathway: L-valine biosynthesis
Organism: Methylobacillus flagellatus (strain ATCC 51484 / DSM 6875 / VKM B-1610 / KT)

Class: Amino-acid biosynthesis

Sub-pathway: L-valine from pyruvate
Step 2 of 4: Ketol-acid reductoisomerase (NADP(+)), gene ilvC (Mfla_2121), UniProt Q1GZE9, EC 1.1.1.86
  (2R)-2,3-dihydroxy-3-methylbutanoate + NADP(+) = (2S)-2-acetolactate + NADPH + H(+) [RHEA:22068]
  (2R,3R)-2,3-dihydroxy-3-methylpentanoate + NADP(+) = (S)-2-ethyl-2-hydroxy-3-oxobutanoate + NADPH + H(+) [RHEA:13493]
  Cofactors: Mg(2+)
  Function: Involved in the biosynthesis of branched-chain amino acids (BCAA). Catalyzes an alkyl-migration followed by a ketol-acid reduction of (S)-2-acetolactate (S2AL) to yield (R)-2,3-dihydroxy-isovalerate. In the isomerase reaction, S2AL is rearranged via a Mg-dependent methyl migration to produce 3-hydroxy-3-methyl-2-ketobutyrate (HMKB). In the reductase reaction, this 2-ketoacid undergoes a metal-dependent reduction by NADPH to yield (R)-2,3-dihydroxy-isovalerate.
  Evidence for the pathway: by sequence model
Step 3 of 4: Dihydroxy-acid dehydratase, gene ilvD (Mfla_0340), UniProt Q1H4H6, EC 4.2.1.9
  (2R)-2,3-dihydroxy-3-methylbutanoate => 3-methyl-2-oxobutanoate + H2O [RHEA:24809]
  (2R,3R)-2,3-dihydroxy-3-methylpentanoate => (S)-3-methyl-2-oxopentanoate + H2O [RHEA:27694]
  Cofactors: [2Fe-2S] cluster, Mg(2+)
  Function: Functions in the biosynthesis of branched-chain amino acids. Catalyzes the dehydration of (2R,3R)-2,3-dihydroxy-3-methylpentanoate (2,3-dihydroxy-3-methylvalerate) into 2-oxo-3-methylpentanoate (2-oxo-3-methylvalerate) and of (2R)-2,3-dihydroxy-3-methylbutanoate (2,3-dihydroxyisovalerate) into 2-oxo-3-methylbutanoate (2-oxoisovalerate), the penultimate precursor to L-isoleucine and L-valine, respectively.
  Evidence for the pathway: by sequence model
